MNXR143556: phenanthrene 1,2-monooxygenase

Reaction: NADH + H(+) + phenanthrene + O2 = (1S,2R)-1,2-epoxy-1,2-dihydrophenanthrene + NAD(+) + H2O
Mass and charge balanced.
Compounds:
- NADH (MNXM10; chebi:57945), C21H27N7O14P2, charge -2, SMILES NC(=O)C1=CN([C@@H]2O[C@H](COP(=O)([O-])OP(=O)([O-])OC[C@H]3O[C@@H](N4C=NC5=C4N=CN=C5N)[C@H](O)[C@@H]3O)[C@@H](O)[C@H]2O)C=CC1
- H(+) (MNXM1; mnx:PROTON), H, charge 1, SMILES [H+]
- phenanthrene (MNXM3689; chebi:28851), C14H10, charge 0, SMILES C1=CC2=CC=C3C=CC=CC3=C2C=C1
- O2 (MNXM735438; chebi:15379), O2, charge 0, SMILES O=O
- (1S,2R)-1,2-epoxy-1,2-dihydrophenanthrene (MNXM733762; chebi:37094), C14H10O, charge 0, SMILES C1=CC2=CC=C3C(=C2C=C1)C=C[C@H]1O[C@@H]31
- NAD(+) (MNXM8; chebi:57540), C21H26N7O14P2, charge -1, SMILES NC(=O)C1=CC=C[N+]([C@@H]2O[C@H](COP(=O)([O-])OP(=O)([O-])OC[C@H]3O[C@@H](N4C=NC5=C4N=CN=C5N)[C@H](O)[C@@H]3O)[C@@H](O)[C@H]2O)=C1
- H2O (WATER; mnx:WATER), H2O, charge 0, SMILES [H]O[H]
EC numbers: 1.14.13.-

The same reaction in each source database:
- KEGG R05654 (phenanthrene 1,2-monooxygenase): Phenanthrene + Oxygen + NADH + H+ <=> Phenanthrene-1,2-oxide + H2O + NAD+
- ModelSEED rxn03926 (phenanthrene 1,2-monooxygenase; R05654): NADH + O2 + H+ + Phenanthrene = H2O + NAD + Phenanthrene-1,2-oxide
